dihydrouracil dehydrogenase (NAD(+))
Rhea reaction RHEA:28791

Enzyme classification: EC 1.3.1.1, dihydrouracil dehydrogenase (NAD(+))
Equation: 5,6-dihydrothymine + NAD(+) = thymine + NADH + H(+)
Left side:
- 5,6-dihydrothymine: CHEBI:27468; formula C5H8N2O2, charge 0; SMILES CC1CNC(=O)NC1=O
- NAD(+) [NAD(1−)]: CHEBI:57540; formula C21H26N7O14P2, charge -1; SMILES NC(=O)c1ccc[n+]([C@@H]2O[C@H](COP(=O)([O-])OP(=O)([O-])OC[C@H]3O[C@@H](n4cnc5c(N)ncnc54)[C@H](O)[C@@H]3O)[C@@H](O)[C@H]2O)c1
Right side:
- thymine: CHEBI:17821; formula C5H6N2O2, charge 0; SMILES Cc1c[nH]c(=O)[nH]c1=O
- NADH [NADH(2−)]: CHEBI:57945; formula C21H27N7O14P2, charge -2; SMILES NC(=O)C1=CN([C@@H]2O[C@H](COP(=O)([O-])OP(=O)([O-])OC[C@H]3O[C@@H](n4cnc5c(N)ncnc54)[C@H](O)[C@@H]3O)[C@@H](O)[C@H]2O)C=CC1
- H(+) [hydron]: CHEBI:15378; formula H, charge 1; SMILES [H+]
Reaction SMILES (left to right): CC1CNC(=O)NC1=O.NC(=O)C1=CC=C[N+]([C@@H]2O[C@H](COP(=O)([O-])OP(=O)([O-])OC[C@H]3O[C@@H](N4C=NC5=C4N=CN=C5N)[C@H](O)[C@@H]3O)[C@@H](O)[C@H]2O)=C1>>CC1=CNC(=O)NC1=O.NC(=O)C1=CN([C@@H]2O[C@H](COP(=O)([O-])OP(=O)([O-])OC[C@H]3O[C@@H](N4C=NC5=C4N=CN=C5N)[C@H](O)[C@@H]3O)[C@@H](O)[C@H]2O)C=CC1.[H+]
Status: approved, chemically balanced.
Gene Ontology function: GO:0004159 dihydropyrimidine dehydrogenase (NAD+) activity
Cross-references: KEGG R01414; EcoCyc RXN0-6565; MetaCyc RXN0-6565

Enzymes curated in Swiss-Prot (7 proteins, 4 organisms):
- Escherichia coli (strain K12): preA, NAD-dependent dihydropyrimidine dehydrogenase subunit PreA (P25889; experimental; PMID:21169495); preT, NAD-dependent dihydropyrimidine dehydrogenase subunit PreT (P76440)
- Escherichia coli O157:H7: preA, NAD-dependent dihydropyrimidine dehydrogenase subunit PreA (Q8X643; by similarity); preT, NAD-dependent dihydropyrimidine dehydrogenase subunit PreT (Q8X645)
- Salmonella typhi: preT, NAD-dependent dihydropyrimidine dehydrogenase subunit PreT homolog (Q8Z5A6)
- Salmonella typhimurium (strain LT2 / SGSC1412 / ATCC 700720): preA, NAD-dependent dihydropyrimidine dehydrogenase subunit PreA (Q8ZNL7); preT, NAD-dependent dihydropyrimidine dehydrogenase subunit PreT (Q8ZNL8)

Literature: PMID:11759049, PMID:13462991, PMID:21169495, PMID:8806723, PMID:10030006, PMID:1903745
